Tetrahydrofolate interconversion in Maridesulfovibrio salexigens (strain ATCC 14822 / DSM 2638 / NCIMB 8403 / VKM B-1763) (Desulfovibrio salexigens)

Class: One-carbon metabolism

Member: Bifunctional protein FolD, gene folD (Desal_3423), UniProt C6BSL6, EC 1.5.1.5, 3.5.4.9
  (6R)-5,10-methylene-5,6,7,8-tetrahydrofolate + NADP(+) = (6R)-5,10-methenyltetrahydrofolate + NADPH [RHEA:22812]
  (6R)-5,10-methenyltetrahydrofolate + H2O = (6R)-10-formyltetrahydrofolate + H(+) [RHEA:23700]
  Function: Catalyzes the oxidation of 5,10-methylenetetrahydrofolate to 5,10-methenyltetrahydrofolate and then the hydrolysis of 5,10-methenyltetrahydrofolate to 10-formyltetrahydrofolate.
  Evidence for the pathway: by sequence model
